# CAMTA1
Organism: Homo sapiens
Identifier: Q9Y6Y1
Protein name: Calmodulin-binding transcription activator 1

Regulation collected from pathway and interaction resources:
1. AR (Androgen receptor) regulates transcription of CAMTA1 [HTRIdb; PMID 20610535]
2. ESR2 (Estrogen receptor beta) regulates transcription of CAMTA1 [PAZAR; PMID 21235772]
3. SMARCA4 (SWI/SNF-related matrix-associated actin-dependent regulator of chromatin subfamily A member 4) regulates transcription of CAMTA1 [PAZAR; PMID 19505939]
4. STAT6 (Signal transducer and activator of transcription 6) regulates transcription of CAMTA1 [PAZAR; PMID 21828071]
5. TP73 (Tumor protein p73) regulates transcription of CAMTA1 [HTRIdb; PMID 21245298]
6. hsa-miR-124-3p targets the mRNA of CAMTA1 [miRTarBase; PMID 23853098]
7. hsa-miR-129 targets the mRNA of CAMTA1 [miRTarBase, miRecords; PMID 18189265]
8. hsa-miR-9 targets the mRNA of CAMTA1 [miRecords; PMID 21857646]
9. hsa-miR-9-3p targets the mRNA of CAMTA1 [miRecords; PMID 21857646]

Intercellular roles and location: intracellular